MNXR112820: R09392

Reaction: H(+) + (3R)-3-isopropenyl-6-oxoheptanoate = (4R,7R)-7-hydroxy-4-isopropenyl-7-methyloxepan-2-one
Mass and charge balanced.
Compounds:
- H(+) (MNXM1; mnx:PROTON), H, charge 1, SMILES [H+]
- (3R)-3-isopropenyl-6-oxoheptanoate (MNXM3124; chebi:29001), C10H15O3, charge -1, SMILES C=C(C)[C@H](CCC(C)=O)CC(=O)[O-]
- (4R,7R)-7-hydroxy-4-isopropenyl-7-methyloxepan-2-one (MNXM6519; chebi:138597), C10H16O3, charge 0, SMILES C=C(C)[C@@H]1CC[C@](C)(O)OC(=O)C1
EC numbers: 1.14.13.105 (monocyclic monoterpene ketone monooxygenase)

The same reaction in each source database:
- KEGG R09392: (4R)-7-Hydroxy-4-isopropenyl-7-methyl-2-oxo-oxepanone <=> (3R)-3-Isopropenyl-6-oxoheptanoate
- MetaCyc RXN-9417: (4R)-7-hydroxy-4-isoprenyl-7-methyl-2-oxo-oxepanone => H+ + (3R)-3-isopropenyl-6-oxoheptanoate
- Rhea 54880: (4R,7R)-7-hydroxy-4-isopropenyl-7-methyloxepan-2-one = (3R)-3-isopropenyl-6-oxoheptanoate + H(+)
- ModelSEED rxn16229 (R09392): (4R)-7-Hydroxy-4-isopropenyl-7-methyl-2-oxo-oxepanone = H+ + (3R)-3-Isopropenyl-6-oxoheptanoate
- ModelSEED rxn25558 (RXN-9417.c): (3R,6R)-3-isopropenyl-4-hydroxy-hexano-6-lactone = H+ + (3R)-3-Isopropenyl-6-oxoheptanoate
